dodecanedioyl-CoA (cpd40694) in ModelSEED biochemistry

formula C33H51N7O19P3S, charge -5; SMILES CC(C)(COP(=O)([O-])OP(=O)([O-])OC[C@H]1O[C@@H](n2cnc3c(N)ncnc32)[C@H](O)[C@@H]1OP(=O)([O-])[O-])[C@@H](O)C(=O)NCCC(=O)NCCSC(=O)CCCCCCCCCCC(=O)[O-]; InChIKey AWMCEAXIMVYOKU-HTKIKNFPSA-I

Synonyms: 3'-phosphonatoadenosine 5'-{3-[(3R)-4-{[3-({2-[(3-carboxylatoundecanoyl)sulfanyl]ethyl}amino)-3-oxopropyl]amino}-3-hydroxy-2,2-dimethyl-4-oxobutyl] diphosphate}; dodecanedioyl-coenzyme A(5-)

ChEBI 76315

Formed in:
- ATP + CoA + Dodecanedioic acid <=> PPi + AMP + dodecanedioyl-CoA (rxn51130)
- CoA + 3-oxotetradecanedioyl-CoA <=> Acetyl-CoA + dodecanedioyl-CoA (rxn51153)
Consumed in:
- O2 + dodecanedioyl-CoA => H2O2 + (2E)-dodecenedioyl-CoA (rxn50936)
- Sulfur-Acceptors + dodecanedioyl-CoA <=> 2 H+ + Donor-H2 + (2E)-dodecenedioyl-CoA (rxn51144)
- H2O + dodecanedioyl-CoA => CoA + H+ + Dodecanedioic acid (rxn51208)